L-threonine biosynthesis in Chloroherpeton thalassium (strain ATCC 35110 / GB-78)

Class: Amino-acid biosynthesis

Sub-pathway: L-threonine from L-aspartate
Step 4 of 5: Homoserine kinase, gene thrB (Ctha_0872), UniProt B3QWX6, EC 2.7.1.39
  L-homoserine + ATP = O-phospho-L-homoserine + ADP + H(+) [RHEA:13985]
  Location: Cytoplasm
  Function: Catalyzes the ATP-dependent phosphorylation of L-homoserine to L-homoserine phosphate.
  Evidence for the pathway: by sequence model
